Flavonoid biosynthetic pathway
Chalcone synthase and its functions in plant resistance. T. T. H. Dao, et al. Phytochem Rev. 2011 Sep;10(3):397-412. PMC3148432, Fig. 1

Flavonoid biosynthetic pathway. ANS anthocyanidin synthase; AS aureusidin synthase; C4H cinnamate-4-hydroxylase; CHR chalcone reductase; DFR dihydroflavonol 4-reductase; DMID 7,2′-dihydroxy, 4′-methoxyisoflavanol dehydratase; F3H flavanone 3-hydroxylase; F3′H flavonoid 3′ hydroxylase; F3′5′H flavonoid 3′5′ hydroxylase; FS1/FS2 flavone synthase; I2′H isoflavone 2′-hydroxylase; IFR isoflavone reductase; IFS isoflavone synthase; IOMT isoflavone O-methyltransferase; LCR leucoanthocyanidin reductase; LDOX leucoanthocyanidin dioxygenase; OMTO-methyltransferase; PAL phenylalanine ammonia-lyase; RT rhamnosyl transferase; UFGT UDP flavonoid glucosyl transferase; VR vestitone reductase; STS stilbene synthase; FLS flavanol synthase. (Winkel ; Yamaguchi et al. ; KEGG pathways)
